bafilomycin B1
Homo sapiens, Comparative Toxicogenomics Database, MeSH C052501

Interactions in context:
- [Rotenone co-treated with bafilomycin B1] results in increased lipidation of and results in increased cleavage of MAP1LC3B protein (PMID 30673822)

Effects on cell and tissue processes:
- [Rotenone co-treated with bafilomycin B1] results in increased positive regulation of apoptotic process, in Myoblasts, Skeletal, Cells, Cultured (PMID 30673822)
